A drug

## Properties
  Formula: C19H25N4O6PS2
  Exact mass: 500.0953
  Mol weight: 500.53

## Efficacy
  Anthelmintic (veterinary)

This drug is Uredofos (USAN/INN).
KEGG drug D06267

## Cross-references
  CAS: 52406-01-6
  PubChem: 47207925
  LigandBox: D06267
  NIKKAJI: J10.962B
